WNK2 (WNK lysine deficient protein kinase 2)
Signalling relations curated in SPIKE. Organism: Homo sapiens.

Upstream: CREB1 activates (+) WNK2 by transcription regulation. CREB1 TF target genes [Sherman 2010, PMID 20864035]
Interacts with: YWHAZ (Y2H) [PMID 20936779]; MTTP [PMID 17474147]; FYN [PMID 17474147]; WNK1 (Y2H) [PMID 20936779]; SLK [PMID 17474147]; ABL1 [PMID 17474147]; ATXN1 (IP) [PMID 16713569]